One subsystem of OptFlux repository model iNF518, a genome-scale metabolic model of Lactococcus lactis: 1 reaction.

- Ammonium ⇌ H + Ammonia in the cytoplasm. nh4 Dissociation, no gene assigned.

Subsystem: Other